2,4,6-trinitrotoluene degradation

Organism: Arabidopsis thaliana
Source: AraCyc 15.0

Identifier: PWY-6051
Synonyms: TNT degradation
Pathway class: Nitrotoluene Degradation
Evidence: experimental
References: PMID 18702669

Summary:
The 2,4,6-trinitrotoluene (TNT), a nitroaromatic explosive, is a highly persistent, organic pollutant, introduced into the environment from the industries involved in the manufacture, packaging, use and decommissioning of explosives. It is a primary target for remediation because of its toxicity (it is a designated class-C carcinogen) and the global extent of environmental contamination. Phytoremidiation is emerging as a viable alternative strategy to the current methods. With their extensive root system, plants have a remarkable ability to extract compounds from their surroundings. Although several studies have investigated the tolerance of plants to TNT and the active uptake of TNT by plant roots has been demonstrated, very little is known about the molecular and biochemical basis of its detoxification in the plants. A recent study has demonstrated the reductive transformation of TNT to give hydroxylaminodinitrotoluene (HADNT), and then aminodinitrotoluene (ADNT) and their glucosides [PMID 18702669].

Reaction steps:
1. 2,4,6-trinitrotoluene + a reduced electron acceptor => 4-nitroso-2,6-dinitrotoluene + H2O + an oxidized electron acceptor (EC 1.7.99; RXN-9746)
   no enzyme is linked to this step in the database
2. 4-nitroso-2,6-dinitrotoluene + a reduced electron acceptor => 4-hydroxylamino-2,6-dinitrotoluene + an oxidized electron acceptor (EC 1.7.99; RXN-9747)
   no enzyme is linked to this step in the database
3. 4-hydroxylamino-2,6-dinitrotoluene + a reduced electron acceptor + H+ => 4-amino-2,6-dinitrotoluene + H2O + an oxidized electron acceptor (EC 1.7.99; RXN-9750)
   no enzyme is linked to this step in the database
4. UDP-α-D-glucose + 4-amino-2,6-dinitrotoluene => 4-amino-2,6-dinitrotoluene glucoside + UDP + 2 H+ (EC 2.4.1; RXN-9751)
   enzyme: UDP-glucosyl transferase, encoded by AT1G05680.1, UGT73B2 (AT4G34135.1), UGT73C1 (AT2G36750.1), UGT73C6 (AT2G36790.1), UGT73B4 (AT2G15490.1), UGT73B5 (AT2G15480.1); evidence: experimental, PMID 18702669
   enzyme: 4-amino-2,6-dinitrotoluene 4-N-glucosyltransferase, encoded by AT2G15480.2, AT3G53160.1; evidence: computational
5. 2,4,6-trinitrotoluene + a reduced electron acceptor => 2-methyl-1,5-dinitro-3-nitrosobenzene + H2O + an oxidized electron acceptor (EC 1.7.99; RXN-9741)
   no enzyme is linked to this step in the database
6. 2-methyl-1,5-dinitro-3-nitrosobenzene + a reduced electron acceptor => 2-hydroxylamino-4,6-dinitrotoluene + an oxidized electron acceptor (EC 1.7.99; RXN-9742)
   no enzyme is linked to this step in the database
7. 2-hydroxylamino-4,6-dinitrotoluene + a reduced electron acceptor + H+ => 2-amino-4,6-dinitrotoluene + H2O + an oxidized electron acceptor (EC 1.7.99; RXN-9744)
   no enzyme is linked to this step in the database
8. UDP-α-D-glucose + 2-amino-4,6-dinitrotoluene => 2-amino-4,6-dinitrotoluene glucoside + UDP + 2 H+ (EC 2.4.1; RXN-9745)
   enzyme: UDP-glucosyl transferase, encoded by AT1G05680.1, UGT73B4 (AT2G15490.1), UGT73B2 (AT4G34135.1), UGT73C1 (AT2G36750.1), UGT73C6 (AT2G36790.1), UGT73B5 (AT2G15480.1); evidence: experimental, PMID 18702669
   enzyme: 2-amino-4,6-dinitrotoluene 2-N-glucosyltransferase, encoded by AT2G15480.2, AT3G53160.1; evidence: computational
9. UDP-α-D-glucose + 2-hydroxylamino-4,6-dinitrotoluene => 2-hydroxylamino-4,6-dinitrotoluene-C3-glucoside + UDP + H+ (EC 2.4.1; RXN-9752)
   enzyme: UDP-glucosyl transferase, encoded by UGT73C6 (AT2G36790.1), UGT73B2 (AT4G34135.1), UGT73B5 (AT2G15480.1), UGT73C1 (AT2G36750.1), UGT73B4 (AT2G15490.1), AT1G05680.1; evidence: experimental, PMID 18702669
   enzyme: 2-hydroxylamino-4,6-dinitrotoluene 3-C-glucosyltransferase, encoded by AT2G15480.2, AT3G53160.1; evidence: computational
   follows step 6
10. UDP-α-D-glucose + 4-hydroxylamino-2,6-dinitrotoluene => 4-hydroxylamino-2,6-dinitrotoluene 3C-glucoside + UDP + H2O (EC 2.4.1; RXN-9749)
   enzyme: UDP-glucosyl transferase, encoded by UGT73B5 (AT2G15480.1), UGT73C1 (AT2G36750.1), UGT73B2 (AT4G34135.1), UGT73C6 (AT2G36790.1), UGT73B4 (AT2G15490.1), AT1G05680.1; evidence: experimental, PMID 18702669
   enzyme: 4-hydroxylamino-2,6-dinitrotoluene 3-C-glucosyltransferase, encoded by AT2G15480.2, AT3G53160.1; evidence: computational
   follows step 2
11. UDP-α-D-glucose + 4-hydroxylamino-2,6-dinitrotoluene => 4-hydroxylamino-2,6-dinitrotoluene-O-glucoside + UDP + H+ (EC 2.4.1; RXN-9748)
   enzyme: 4-hydroxylamino-2,6-dinitrotoluene 4-O-glucosyltransferase, encoded by AT2G15480.2, AT3G53160.1; evidence: computational
   enzyme: UDP-glucosyl transferase, encoded by UGT73B2 (AT4G34135.1), UGT73B5 (AT2G15480.1), UGT73B4 (AT2G15490.1), UGT73C6 (AT2G36790.1), UGT73C1 (AT2G36750.1), AT1G05680.1; evidence: experimental, PMID 18702669
   follows step 2
12. UDP-α-D-glucose + 2-hydroxylamino-4,6-dinitrotoluene => 2-hydroxylamino-4,6-dinitrotoluene-O-glucoside + UDP + H+ (EC 2.4.1; RXN-9743)
   enzyme: UDP-glucosyl transferase, encoded by UGT73B4 (AT2G15490.1), UGT73C1 (AT2G36750.1), UGT73B5 (AT2G15480.1), AT1G05680.1, UGT73C6 (AT2G36790.1); evidence: experimental, PMID 18702669
   enzyme: 2-hydroxylamino-4,6-dinitrotoluene 2-O-glucosyltransferase, encoded by AT3G53160.1, AT2G15480.2; evidence: computational
   follows step 6

Genes (7): UGT74E2, UGT73B5, UGT73B2, UGT73C1, UGT73C6, UGT73B4, UGT73C7
